Relations between molecules in a Homo sapiens pathway from PathBank.
Pathway Commons derived these pairs by rule from the database's reactions. Any PMIDs belong to those reactions, and may not test the pair.

- Each of ATP1A1, ATP1A2, ATP1A3, ATP1A4, ATP1B1, ATP1B2, ATP1B3 catalyses a step that precedes the step catalysed by SCN5A, SCNN1A, SCNN1B, SCNN1D, SCNN1G [PMID 1309946, 1325650, 2430951, 2477373, 2559024, 2838329 and 51 more]; SLC12A1 [PMID 2430951, 2477373, 2559024, 2838329, 7629105, 8640224 and 17 more]; SLC12A3 [PMID 2430951, 2477373, 2559024, 2838329, 8528245, 8670281 and 16 more]; SLC12A6 [PMID 2430951, 2477373, 2559024, 2838329, 8663127, 8798450 and 20 more]; SLC1A1 [PMID 2430951, 2477373, 2559024, 2838329, 7521911, 7791878 and 22 more]; SLC38A4 [PMID 1348489, 1376926, 7534987, 8833915, 8954799, 9159180 and 12 more]; SLC3A2 [PMID 1348489, 1376926, 2430951, 2477373, 2559024, 2838329 and 31 more]; SLC6A20 [PMID 2430951, 2477373, 2559024, 2838329, 8798450, 8833915 and 16 more]; SLC7A6 [PMID 2430951, 2477373, 2559024, 2838329, 8798450, 8833915 and 16 more]; SLC7A7 [PMID 2430951, 2477373, 2559024, 2838329, 8798450, 8833915 and 19 more]; SNTA1, SNTB1, SNTB2.
- CLCNKA catalyses a step that precedes the step catalysed by SLC12A1 [PMID 1315307, 1321750, 1379744, 1664410, 1849271, 2155780 and 51 more]; SLC12A3 [PMID 1315307, 1321750, 1379744, 1664410, 1849271, 2155780 and 51 more]; SLC6A20.
- CLIC2 catalyses a step that precedes the step catalysed by SLC12A1, SLC12A3, SLC6A20.
- FXYD2 catalyses a step that precedes the step catalysed by SCN5A, SCNN1A, SCNN1B, SCNN1D, SCNN1G [PMID 1309946, 1325650, 2430951, 2477373, 2559024, 2838329 and 51 more]; SLC12A1 [PMID 2430951, 2477373, 2559024, 2838329, 7629105, 8640224 and 11 more]; SLC12A3 [PMID 2430951, 2477373, 2559024, 2838329, 8528245, 8798450 and 11 more]; SLC12A6 [PMID 2430951, 2477373, 2559024, 2838329, 8663127, 8798450 and 13 more]; SLC1A1 [PMID 2430951, 2477373, 2559024, 2838329, 7521911, 7791878 and 18 more]; SLC38A4, SNTA1, SNTB1, SNTB2; SLC3A2, SLC7A7 [PMID 2430951, 2477373, 2559024, 2838329, 8798450, 8918259 and 13 more]; SLC6A20 [PMID 2430951, 2477373, 2559024, 2838329, 8798450, 8918259 and 9 more]; SLC7A6 [PMID 2430951, 2477373, 2559024, 2838329, 8798450, 8918259 and 9 more].
- HCN4 catalyses a step that precedes the step catalysed by SCN5A, SCNN1A, SCNN1B, SCNN1D, SCNN1G, SLC12A3, SLC12A6, SLC1A1, SLC38A4, SLC3A2, SLC6A20, SLC7A6, SLC7A7, SNTA1, SNTB1, SNTB2; SLC12A1 [PMID 7629105, 8640224, 9023774, 9230439, 9355073, 9452476 and 55 more].
- Each of SCN5A, SCNN1A, SCNN1B, SCNN1D, SCNN1G catalyses a step that precedes the step catalysed by ATP1A1, ATP1A2, ATP1A3, ATP1A4, ATP1B1, ATP1B2, ATP1B3, FXYD2 [PMID 1309946, 1325650, 2430951, 2477373, 2559024, 2838329 and 51 more]; HCN4.
- SLC12A1 catalyses a step that precedes the step catalysed by ATP1A1, ATP1A2, ATP1A3, ATP1A4, ATP1B1, ATP1B2, ATP1B3 [PMID 2430951, 2477373, 2559024, 2838329, 7629105, 8640224 and 15 more]; CLCNKA [PMID 1315307, 1321750, 1379744, 1664410, 1849271, 2155780 and 49 more]; CLIC2; FXYD2 [PMID 2430951, 2477373, 2559024, 2838329, 7629105, 8640224 and 9 more]; HCN4 [PMID 7629105, 8640224, 9023774, 9230439, 9452476, 9831708 and 53 more]; SLC12A6 [PMID 7629105, 8640224, 8663127, 10187864, 10347194, 10600773 and 7 more].
- SLC12A3 catalyses a step that precedes the step catalysed by ATP1A1, ATP1A2, ATP1A3, ATP1A4, ATP1B1, ATP1B2, ATP1B3 [PMID 2430951, 2477373, 2559024, 2838329, 8528245, 8670281 and 14 more]; CLCNKA [PMID 1315307, 1321750, 1379744, 1664410, 1849271, 2155780 and 49 more]; CLIC2, HCN4; FXYD2 [PMID 2430951, 2477373, 2559024, 2838329, 8528245, 8798450 and 9 more]; SLC12A6 [PMID 8528245, 8663127, 8670281, 8812482, 10187864, 10347194 and 7 more].
- SLC12A6 catalyses a step that precedes the step catalysed by ATP1A1, ATP1A2, ATP1A3, ATP1A4, ATP1B1, ATP1B2, ATP1B3 [PMID 2430951, 2477373, 2559024, 2838329, 8663127, 8798450 and 19 more]; FXYD2 [PMID 2430951, 2477373, 2559024, 2838329, 8663127, 8798450 and 12 more]; HCN4; SLC12A1 [PMID 7629105, 8640224, 8663127, 9355073, 9585600, 10187864 and 8 more]; SLC12A3 [PMID 8528245, 8663127, 8670281, 8812482, 10187864, 10347194 and 8 more]; SLC6A20 [PMID 8663127, 10187864, 10347194, 10600773, 12657561, 12739168 and 6 more].
- SLC1A1 catalyses a step that precedes the step catalysed by ATP1A1, ATP1A2, ATP1A3, ATP1A4, ATP1B1, ATP1B2, ATP1B3 [PMID 2430951, 2477373, 2559024, 2838329, 7521911, 7791878 and 19 more]; FXYD2 [PMID 2430951, 2477373, 2559024, 2838329, 7521911, 7791878 and 15 more]; HCN4.
- SLC38A4 catalyses a step that precedes the step catalysed by ATP1A1, ATP1A2, ATP1A3, ATP1A4, ATP1B1, ATP1B2, ATP1B3 [PMID 1348489, 1376926, 7534987, 8833915, 8954799, 9159180 and 12 more]; FXYD2, HCN4.
- SLC3A2 catalyses a step that precedes the step catalysed by ATP1A1, ATP1A2, ATP1A3, ATP1A4, ATP1B1, ATP1B2, ATP1B3 [PMID 1348489, 1376926, 2430951, 2477373, 2559024, 2838329 and 27 more]; FXYD2 [PMID 2430951, 2477373, 2559024, 2838329, 8798450, 8918259 and 9 more]; HCN4.
- SLC6A20 catalyses a step that precedes the step catalysed by ATP1A1, ATP1A2, ATP1A3, ATP1A4, ATP1B1, ATP1B2, ATP1B3 [PMID 2430951, 2477373, 2559024, 2838329, 8798450, 8833915 and 15 more]; CLCNKA, CLIC2, HCN4; FXYD2 [PMID 2430951, 2477373, 2559024, 2838329, 8798450, 8918259 and 8 more]; SLC12A6 [PMID 8663127, 10187864, 10347194, 10600773, 12657561, 12739168 and 6 more].
- SLC7A6 catalyses a step that precedes the step catalysed by ATP1A1, ATP1A2, ATP1A3, ATP1A4, ATP1B1, ATP1B2, ATP1B3 [PMID 2430951, 2477373, 2559024, 2838329, 8798450, 8833915 and 16 more]; FXYD2 [PMID 2430951, 2477373, 2559024, 2838329, 8798450, 8918259 and 9 more]; HCN4.
- SLC7A7 catalyses a step that precedes the step catalysed by ATP1A1, ATP1A2, ATP1A3, ATP1A4, ATP1B1, ATP1B2, ATP1B3 [PMID 2430951, 2477373, 2559024, 2838329, 8798450, 8833915 and 15 more]; FXYD2 [PMID 2430951, 2477373, 2559024, 2838329, 8798450, 8918259 and 9 more]; HCN4.
- Each of SNTA1, SNTB1, SNTB2 catalyses a step that precedes the step catalysed by ATP1A1, ATP1A2, ATP1A3, ATP1A4, ATP1B1, ATP1B2, ATP1B3, FXYD2, HCN4.
- Each of ATP1A1, ATP1A2, ATP1A3, ATP1A4, ATP1B1, ATP1B2, ATP1B3 controls transport of the chemical sodium(1+) [PMID 2430951, 2477373, 2559024, 2838329, 8798450, 8918259 and 7 more]; potassium(1+) [PMID 2430951, 2477373, 2559024, 2838329, 8798450, 8833915 and 10 more].
- CLCNKA controls transport of the chemical chloride [PMID 1315307, 1321750, 1379744, 1664410, 1849271, 2155780 and 47 more].
- CLIC2 controls transport of the chemical chloride.
- FXYD2 controls transport of the chemical potassium(1+), sodium(1+) [PMID 2430951, 2477373, 2559024, 2838329, 8798450, 8918259 and 7 more].
- HCN4 controls transport of the chemical sodium(1+); potassium(1+) [PMID 9023774, 9230439, 9452476, 9831708, 10025409, 10219239 and 51 more].
- Each of SCN5A, SCNN1A, SCNN1B, SCNN1D, SCNN1G controls transport of the chemical sodium(1+) [PMID 1309946, 1325650, 7720699, 8626462, 8987816, 9037075 and 38 more].
- SLC12A1 controls transport of the chemical chloride, potassium(1+) [PMID 7629105, 8640224, 10617769, 12657561, 12739168]; sodium(1+) [PMID 7629105, 8640224].
- SLC12A3 controls transport of the chemical chloride [PMID 8528245, 8670281, 8812482, 12739168]; sodium(1+) [PMID 8528245, 8812482].
- SLC12A6 controls transport of the chemical chloride, potassium(1+) [PMID 8663127, 10187864, 10347194, 10600773, 12106695, 12368912 and 3 more].
- SLC14A2 controls transport of the chemical urea [PMID 2490366, 7989337, 8063771, 8559252, 8647271, 8806637 and 14 more].
- SLC1A1 controls transport of the chemical L-alpha-amino acid; sodium(1+) [PMID 7521911, 7791878, 7859077, 7914198, 9108121, 11242046 and 2 more].
- SLC22A2 controls transport of the chemical organic cation.
- SLC22A6 controls transport of the chemical organic anion.
- SLC38A4 controls transport of the chemical L-alpha-amino acid, sodium(1+).
- Each of SLC3A1, SLC7A9 controls transport of the chemical L-cysteine.
- SLC3A2 controls transport of the chemical L-alpha-amino acid, amino acid; sodium(1+) [PMID 9878049, 10903140].
- SLC4A1 controls transport of the chemical hydrogencarbonate [PMID 2594752, 3015590, 7506871, 7530501, 7683425, 7923606 and 11 more].
- SLC6A20 controls transport of the chemical chloride [PMID 15632147, 18195088, 18400692, 19184091, 19657969]; proline; sodium(1+) [PMID 15632147].
- Each of SLC7A5, SLC7A8 controls transport of the chemical amino acid.
- Each of SLC7A6, SLC7A7 controls transport of the chemical L-alpha-amino acid; sodium(1+) [PMID 9878049, 10903140].
- Each of SNTA1, SNTB1, SNTB2 controls transport of the chemical sodium(1+).
- Found in complexes with one another: ATP1A1, ATP1A2, ATP1A3, ATP1A4, ATP1B1, ATP1B2, ATP1B3, FXYD2 [PMID 14681455, 18075585, 19542013, 21228272, 25772291, 35803952 and 1 more].
- Found in complexes with one another: SLC3A2, SLC7A5 [PMID 9751058, 14681455, 30867591, 33758168].
- Found in complexes with one another: SLC3A2, SLC7A6 [PMID 10903140, 11311135, 14681455, 23940088, 36830670].
- Found in complexes with one another: SLC3A2, SLC7A7 [PMID 9878049, 11311135, 14681455, 23940088, 36830670].
- Found in complexes with one another: SLC3A2, SLC7A8 [PMID 11507094, 14681455, 33758168, 36310334].
- Found in complexes with one another: SCNN1A, SCNN1B, SCNN1D, SCNN1G [PMID 7499195, 12136275, 14681455, 15821171, 16423824, 21775436 and 1 more].
- Found in complexes with one another: SLC3A1, SLC7A9 [PMID 14681455, 32494597, 32817565].

Genes (36): ATP1A1, ATP1A2, ATP1A3, ATP1A4, ATP1B1, ATP1B2, ATP1B3, CLCNKA, CLIC2, FXYD2, HCN4, SCN5A, SCNN1A, SCNN1B, SCNN1D, SCNN1G, SLC12A1, SLC12A3, SLC12A6, SLC14A2, SLC1A1, SLC22A2, SLC22A6, SLC38A4, SLC3A1, SLC3A2, SLC4A1, SLC6A20, SLC7A5, SLC7A6, SLC7A7, SLC7A8, SLC7A9, SNTA1, SNTB1, SNTB2
Small molecules (11): L-alpha-amino acid; L-cysteine; amino acid; chloride; hydrogencarbonate; organic anion; organic cation; potassium(1+); proline; sodium(1+); urea

Pathway: Hartnup Disorder